Drugs developed against canonical WNT pathway components
WNT Signaling in Disease. Li Fang Ng, et al. Cells. 2019 Aug;8(8):826. PMC6721652, Figure 4

Drugs developed against canonical WNT pathway components. SOST, Sclerostin; PORCN, porcupine; TNKS, Tankyrase.

Text mining of the figure suggests these Homo sapiens genes: DKK1, SOST, CTNNB1, TNKS, APC, PORCN, LRP6
